Polyoxyethylene 40 monostearate
Organism: Homo sapiens

Receptors in cell-cell communication lists:
ACKR3 (Atypical chemokine receptor 3): listed by MetaLinksDB; metabolite binding; score 287
ADORA1 (Adenosine receptor A1): listed by MetaLinksDB; metabolite binding; score 287
ADORA2A (Adenosine receptor A2a): listed by MetaLinksDB; metabolite binding; score 287
ADORA2B (Adenosine receptor A2b): listed by MetaLinksDB; metabolite binding; score 287
ADRA1A (Alpha-1A adrenergic receptor): listed by MetaLinksDB; metabolite binding; score 287
ADRA1B (Alpha-1B adrenergic receptor): listed by MetaLinksDB; metabolite binding; score 287
ADRA1D (Alpha-1D adrenergic receptor): listed by MetaLinksDB; metabolite binding; score 287
ADRA2A (Alpha-2A adrenergic receptor): listed by MetaLinksDB; metabolite binding; score 287
ADRA2C (Alpha-2C adrenergic receptor): listed by MetaLinksDB; metabolite binding; score 287
ADRB1 (Beta-1 adrenergic receptor): listed by MetaLinksDB; metabolite binding; score 287
ADRB2 (Beta-2 adrenergic receptor): listed by MetaLinksDB; metabolite binding; score 287
ADRB3 (Beta-3 adrenergic receptor): listed by MetaLinksDB; metabolite binding; score 287
AGTR1 (Type-1 angiotensin II receptor): listed by MetaLinksDB; metabolite binding; score 287
AGTR2 (Type-2 angiotensin II receptor): listed by MetaLinksDB; metabolite binding; score 287
APLNR (Apelin receptor): listed by MetaLinksDB; metabolite binding; score 287
AVPR1A (Vasopressin V1a receptor): listed by MetaLinksDB; metabolite binding; score 287
AVPR1B (Vasopressin V1b receptor): listed by MetaLinksDB; metabolite binding; score 287
AVPR2 (Vasopressin V2 receptor): listed by MetaLinksDB; metabolite binding; score 287
BDKRB1 (B1 bradykinin receptor): listed by MetaLinksDB; metabolite binding; score 287
BRS3 (Bombesin receptor subtype-3): listed by MetaLinksDB; metabolite binding; score 360
CCKAR (Cholecystokinin receptor type A): listed by MetaLinksDB; metabolite binding; score 287
CCKBR (Gastrin/cholecystokinin type B receptor): listed by MetaLinksDB; metabolite binding; score 287
CCR1 (C-C chemokine receptor type 1): listed by MetaLinksDB; metabolite binding; score 287
CCR3 (C-C chemokine receptor type 3): listed by MetaLinksDB; metabolite binding; score 287
CCR4 (C-C chemokine receptor type 4): listed by MetaLinksDB; metabolite binding; score 287
CCR5 (C-C chemokine receptor type 5): listed by MetaLinksDB; metabolite binding; score 287
CCR9 (C-C chemokine receptor type 9): listed by MetaLinksDB; metabolite binding; score 287
CNR1 (Cannabinoid receptor 1): listed by MetaLinksDB; metabolite binding; score 287
CNR2 (Cannabinoid receptor 2): listed by MetaLinksDB; metabolite binding; score 287
CXCR4 (C-X-C chemokine receptor type 4): listed by MetaLinksDB; metabolite binding; score 287
CXCR6 (C-X-C chemokine receptor type 6): listed by MetaLinksDB; metabolite binding; score 287
DRD2 (Dopamine receptor D2): listed by MetaLinksDB; metabolite binding; score 287
DRD3 (Dopamine receptor D3): listed by MetaLinksDB; metabolite binding; score 806
DRD4 (Dopamine receptor D4): listed by MetaLinksDB; metabolite binding; score 287
DRD5 (Dopamine receptor D5): listed by MetaLinksDB; metabolite binding; score 287
EDNRA (Endothelin-1 receptor): listed by MetaLinksDB; metabolite binding; score 287
EDNRB (Endothelin receptor type B): listed by MetaLinksDB; metabolite binding; score 287
FFAR4 (Free fatty acid receptor 4): listed by MetaLinksDB; metabolite binding; score 287
GALR1 (Galanin receptor type 1): listed by MetaLinksDB; metabolite binding; score 287
GALR2 (Galanin receptor type 2): listed by MetaLinksDB; metabolite binding; score 287
GALR3 (Galanin receptor type 3): listed by MetaLinksDB; metabolite binding; score 287
GHSR (Growth hormone secretagogue receptor type 1): listed by MetaLinksDB; metabolite binding; score 287
GNRHR (Gonadotropin-releasing hormone receptor): listed by MetaLinksDB; metabolite binding; score 287
GPR119 (Glucose-dependent insulinotropic receptor): listed by MetaLinksDB; metabolite binding; score 287
GPR12 (G protein-coupled receptor 12): listed by MetaLinksDB; metabolite binding; score 287
GPR135 (G protein-coupled receptor 135): listed by MetaLinksDB; metabolite binding; score 287
GPR139 (Probable G protein-coupled receptor 139): listed by MetaLinksDB; metabolite binding; score 287
GPR142 (G protein-coupled receptor 142): listed by MetaLinksDB; metabolite binding; score 287
GPR148 (Probable G protein-coupled receptor 148): listed by MetaLinksDB; metabolite binding; score 287
GPR150 (Probable G protein-coupled receptor 150): listed by MetaLinksDB; metabolite binding; score 287
GPR151 (G protein-coupled receptor 151): listed by MetaLinksDB; metabolite binding; score 287
GPR173 (Probable G protein-coupled receptor 173): listed by MetaLinksDB; metabolite binding; score 287
GPR176 (G protein-coupled receptor 176): listed by MetaLinksDB; metabolite binding; score 287
GPR19 (Probable G protein-coupled receptor 19): listed by MetaLinksDB; metabolite binding; score 287
GPR22 (G protein-coupled receptor 22): listed by MetaLinksDB; metabolite binding; score 287
GPR26 (G protein-coupled receptor 26): listed by MetaLinksDB; metabolite binding; score 287
GPR27 (Probable G protein-coupled receptor 27): listed by MetaLinksDB; metabolite binding; score 287
GPR3 (G protein-coupled receptor 3): listed by MetaLinksDB; metabolite binding; score 287
GPR37 (Prosaposin receptor GPR37): listed by MetaLinksDB; metabolite binding; score 287
GPR37L1 (G protein-coupled receptor 37-like 1): listed by MetaLinksDB; metabolite binding; score 287
GPR39 (G protein-coupled receptor 39): listed by MetaLinksDB; metabolite binding; score 287
GPR45 (Probable G protein-coupled receptor 45): listed by MetaLinksDB; metabolite binding; score 287
GPR52 (G protein-coupled receptor 52): listed by MetaLinksDB; metabolite binding; score 287
GPR6 (G protein-coupled receptor 6): listed by MetaLinksDB; metabolite binding; score 287
GPR61 (G protein-coupled receptor 61): listed by MetaLinksDB; metabolite binding; score 287
GPR62 (G protein-coupled receptor 62): listed by MetaLinksDB; metabolite binding; score 287
GPR63 (Probable G protein-coupled receptor 63): listed by MetaLinksDB; metabolite binding; score 287
GPR65 (G protein-coupled receptor 65): listed by MetaLinksDB; metabolite binding; score 287
GPR78 (G protein-coupled receptor 78): listed by MetaLinksDB; metabolite binding; score 287
GPR83 (G protein-coupled receptor 83): listed by MetaLinksDB; metabolite binding; score 287
GPR84 (G protein-coupled receptor 84): listed by MetaLinksDB; metabolite binding; score 287
GPR85 (Probable G protein-coupled receptor 85): listed by MetaLinksDB; metabolite binding; score 287
GPR88 (G protein-coupled receptor 88): listed by MetaLinksDB; metabolite binding; score 287
GRPR (Gastrin-releasing peptide receptor): listed by MetaLinksDB; metabolite binding; score 345
HCRTR1 (Orexin/Hypocretin receptor type 1): listed by MetaLinksDB; metabolite binding; score 287
HCRTR2 (Orexin receptor type 2): listed by MetaLinksDB; metabolite binding; score 287
HRH2 (Histamine H2 receptor): listed by MetaLinksDB; metabolite binding; score 287
HRH3 (Histamine H3 receptor): listed by MetaLinksDB; metabolite binding; score 287
HRH4 (Histamine H4 receptor): listed by MetaLinksDB; metabolite binding; score 287
HTR1A (5-hydroxytryptamine receptor 1A): listed by MetaLinksDB; metabolite binding; score 287
HTR1B (5-hydroxytryptamine receptor 1B): listed by MetaLinksDB; metabolite binding; score 287
HTR1E (5-hydroxytryptamine receptor 1E): listed by MetaLinksDB; metabolite binding; score 287
HTR1F (5-hydroxytryptamine receptor 1F): listed by MetaLinksDB; metabolite binding; score 287
HTR2B (5-hydroxytryptamine receptor 2B): listed by MetaLinksDB; metabolite binding; score 287
HTR2C (5-hydroxytryptamine receptor 2C): listed by MetaLinksDB; metabolite binding; score 287
HTR4 (5-hydroxytryptamine receptor 4): listed by MetaLinksDB; metabolite binding; score 287
HTR5A (5-hydroxytryptamine receptor 5A): listed by MetaLinksDB; metabolite binding; score 287
HTR6 (5-hydroxytryptamine receptor 6): listed by MetaLinksDB; metabolite binding; score 287
HTR7 (5-hydroxytryptamine receptor 7): listed by MetaLinksDB; metabolite binding; score 287
KISS1R (KiSS-1 receptor): listed by MetaLinksDB; metabolite binding; score 287
LPAR1 (Lysophosphatidic acid receptor 1): listed by MetaLinksDB; metabolite binding; score 287
LPAR2 (Lysophosphatidic acid receptor 2): listed by MetaLinksDB; metabolite binding; score 287
LPAR3 (Lysophosphatidic acid receptor 3): listed by MetaLinksDB; metabolite binding; score 287
LTB4R (Leukotriene B4 receptor 1): listed by MetaLinksDB; metabolite binding; score 287
LTB4R2 (Leukotriene B4 receptor 2): listed by MetaLinksDB; metabolite binding; score 287
MC1R (Melanocyte-stimulating hormone receptor): listed by MetaLinksDB; metabolite binding; score 287
MC2R (Adrenocorticotropic hormone receptor): listed by MetaLinksDB; metabolite binding; score 287
MC3R (Melanocortin receptor 3): listed by MetaLinksDB; metabolite binding; score 287
MC4R (Melanocortin receptor 4): listed by MetaLinksDB; metabolite binding; score 287
MC5R (Melanocortin receptor 5): listed by MetaLinksDB; metabolite binding; score 287
MCHR1 (Melanin-concentrating hormone receptor 1): listed by MetaLinksDB; metabolite binding; score 287
MCHR2 (Melanin-concentrating hormone receptor 2): listed by MetaLinksDB; metabolite binding; score 287
MLNR (Motilin receptor): listed by MetaLinksDB; metabolite binding; score 287
NMBR (Neuromedin-B receptor): listed by MetaLinksDB; metabolite binding; score 339
NMUR1 (Neuromedin-U receptor 1): listed by MetaLinksDB; metabolite binding; score 287
NMUR2 (Neuromedin-U receptor 2): listed by MetaLinksDB; metabolite binding; score 287
NPBWR2 (Neuropeptides B/W receptor type 2): listed by MetaLinksDB; metabolite binding; score 287
NPFFR1 (Neuropeptide FF receptor 1): listed by MetaLinksDB; metabolite binding; score 287
NPFFR2 (Neuropeptide FF receptor 2): listed by MetaLinksDB; metabolite binding; score 287
NPSR1 (Neuropeptide S receptor): listed by MetaLinksDB; metabolite binding; score 287
NPY1R (Neuropeptide Y receptor type 1): listed by MetaLinksDB; metabolite binding; score 287
NPY2R (Neuropeptide Y receptor type 2): listed by MetaLinksDB; metabolite binding; score 287
NPY4R (Neuropeptide Y receptor type 4): listed by MetaLinksDB; metabolite binding; score 287
NPY5R (Neuropeptide Y receptor type 5): listed by MetaLinksDB; metabolite binding; score 287
NTSR1 (Neurotensin receptor type 1): listed by MetaLinksDB; metabolite binding; score 287
NTSR2 (Neurotensin receptor type 2): listed by MetaLinksDB; metabolite binding; score 287
OPN1LW (Long-wave-sensitive opsin 1): listed by MetaLinksDB; metabolite binding; score 287
OPN1SW (Short-wave-sensitive opsin 1): listed by MetaLinksDB; metabolite binding; score 287
OPN3 (Opsin-3): listed by MetaLinksDB; metabolite binding; score 287
OPN4 (Melanopsin): listed by MetaLinksDB; metabolite binding; score 287
OPN5 (Opsin-5): listed by MetaLinksDB; metabolite binding; score 287
OPRD1 (Delta-type opioid receptor): listed by MetaLinksDB; metabolite binding; score 287
OPRK1 (Kappa-type opioid receptor): listed by MetaLinksDB; metabolite binding; score 287
OPRL1 (Nociceptin receptor): listed by MetaLinksDB; metabolite binding; score 287
OPRM1 (Mu-type opioid receptor): listed by MetaLinksDB; metabolite binding; score 287
OXTR (Oxytocin receptor): listed by MetaLinksDB; metabolite binding; score 287
PRLHR (Prolactin-releasing peptide receptor): listed by MetaLinksDB; metabolite binding; score 287
PROKR1 (Prokineticin receptor 1): listed by MetaLinksDB; metabolite binding; score 287
PROKR2 (Prokineticin receptor 2): listed by MetaLinksDB; metabolite binding; score 287
PTGDR (Prostaglandin D2 receptor): listed by MetaLinksDB; metabolite binding; score 287
PTGER1 (Prostaglandin E2 receptor EP1 subtype): listed by MetaLinksDB; metabolite binding; score 287
PTGER2 (Prostaglandin E2 receptor EP2 subtype): listed by MetaLinksDB; metabolite binding; score 287
PTGER3 (Prostaglandin E2 receptor EP3 subtype): listed by MetaLinksDB; metabolite binding; score 287
PTGER4 (Prostaglandin E2 receptor EP4 subtype): listed by MetaLinksDB; metabolite binding; score 287
PTGFR (Prostaglandin F2-alpha receptor): listed by MetaLinksDB; metabolite binding; score 287
PTGIR (Prostacyclin receptor): listed by MetaLinksDB; metabolite binding; score 287
QRFPR (Pyroglutamylated RF-amide peptide receptor): listed by MetaLinksDB; metabolite binding; score 287
RHO (Rhodopsin): listed by MetaLinksDB; metabolite binding; score 287
RXFP3 (Relaxin-3 receptor 1): listed by MetaLinksDB; metabolite binding; score 287
RXFP4 (Relaxin-3 receptor 2): listed by MetaLinksDB; metabolite binding; score 287
SSTR1 (Somatostatin receptor type 1): listed by MetaLinksDB; metabolite binding; score 287
SSTR2 (Somatostatin receptor type 2): listed by MetaLinksDB; metabolite binding; score 287
SSTR4 (Somatostatin receptor type 4): listed by MetaLinksDB; metabolite binding; score 287
SSTR5 (Somatostatin receptor type 5): listed by MetaLinksDB; metabolite binding; score 287
TAAR1 (Trace amine-associated receptor 1): listed by MetaLinksDB; metabolite binding; score 287
TAAR2 (Trace amine-associated receptor 2): listed by MetaLinksDB; metabolite binding; score 287
TAAR5 (Trace amine-associated receptor 5): listed by MetaLinksDB; metabolite binding; score 287
TAAR6 (Trace amine-associated receptor 6): listed by MetaLinksDB; metabolite binding; score 287
TAAR8 (Trace amine-associated receptor 8): listed by MetaLinksDB; metabolite binding; score 287
TBXA2R (Thromboxane A2 receptor): listed by MetaLinksDB; metabolite binding; score 287
TRHR (Thyrotropin-releasing hormone receptor): listed by MetaLinksDB; metabolite binding; score 287
UTS2R (Urotensin-2 receptor): listed by MetaLinksDB; metabolite binding; score 287